Organism: Rhizobium johnstonii (strain DSM 114642 / LMG 32736 / 3841) (Rhizobium leguminosarum bv. viciae)

Sub-pathway: L-valine from pyruvate
Step 2 of 4: Ketol-acid reductoisomerase (NADP(+)), gene ilvC (RL3205), UniProt Q1MED4, EC 1.1.1.86
  (2R)-2,3-dihydroxy-3-methylbutanoate + NADP(+) = (2S)-2-acetolactate + NADPH + H(+) [RHEA:22068]
  (2R,3R)-2,3-dihydroxy-3-methylpentanoate + NADP(+) = (S)-2-ethyl-2-hydroxy-3-oxobutanoate + NADPH + H(+) [RHEA:13493]
  Cofactors: Mg(2+)
  Evidence for the pathway: by sequence model
Step 3 of 4: Dihydroxy-acid dehydratase, gene ilvD (RL1803), UniProt Q1MIB2, EC 4.2.1.9
  (2R)-2,3-dihydroxy-3-methylbutanoate => 3-methyl-2-oxobutanoate + H2O [RHEA:24809]
  (2R,3R)-2,3-dihydroxy-3-methylpentanoate => (S)-3-methyl-2-oxopentanoate + H2O [RHEA:27694]
  Cofactors: [2Fe-2S] cluster, Mg(2+)
  Evidence for the pathway: by sequence model

Pathway: L-valine biosynthesis (amino-acid biosynthesis) in Rhizobium johnstonii (strain DSM 114642 / LMG 32736 / 3841) (Rhizobium leguminosarum bv. viciae).
